Organism: Mus musculus
Source: CORUM
Purification: coimmunoprecipitation
Reference: PMID 16186252

Subunits (3):
- Prkcz (protein kinase C, zeta): Protein kinase C zeta type
- Tiam1 (T cell lymphoma invasion and metastasis 1): T-lymphoma invasion and metastasis-inducing protein 1
- Pard3 (par-3 family cell polarity regulator): Partitioning defective 3 homolog

Complex: Par3-Prkcz-Tiam1 complex
Tiam1 interacts with Par3 and aPKCzeta, which are two components of the conserved Par3-Par6-aPKC polarity complex, and triggers biogenesis of the TJ through the activation of Rac and aPKCzeta, which is independent of Cdc42.
Synonyms: Tiam1-Par-3-aPKC-zeta complex
Functions: small GTPase mediated signal transduction; anisotropic cell growth; axis specification; cell-cell junction assembly; cell junction
